Cellular Prion Protein—ROCK Connection: Contribution to Neuronal Homeostasis and Neurodegenerative Diseases
The Cellular Prion Protein—ROCK Connection: Contribution to Neuronal Homeostasis and Neurodegenerative Diseases. Benoit Schneider, et al. Front Cell Neurosci. 2021;15:660683. PMC8072021, F3

Loss of PrPC control of β1 integrin–ROCK signaling upon prion infection alters neuronal polarity, renders neurons highly sensitive to TNFα, and promotes PrPSc and Aβ accumulation. (A) In prion-infected neurons, PrPSc provokes a loss of PrPC negative regulatory role on β1 integrin/ROCK signaling. Overactivated ROCKs (i) affect the neuronal polarity and connectivity via the LIMK/cofilin/actin pathway, (ii) favor plasma membrane TNFR accumulation, and (iii) amplify the production of PrPSc and Aβ via PDK1 overactivation and TACE internalization. (B) In the brain, prion-infected glial cells release neurotoxic factors such as TNFα that would precipitate the death of prion-infected neurons primed by the ROCK-dependent accumulation of TNFR1 at the plasma membrane. The ROCK-dependent rise of PrPSc and Aβ peptides would self-sustain the toxic dialog between microglial cells and neurons (microglial reaction).

Automatic matches of the figure's words to Homo sapiens gene names (unchecked): RHOA, PDK1, APP, CAV1, ELL
